SynGO synapse annotation of Dlg1
Organism: Mus musculus
Type: Gene Ontology causal activity model
Rationale: SAP97 is part of the machinery that traffics glutamate receptors to the PSD of dendritic spines. In CA1 pyramidal neurons, SAP97 is functionally redundant with other PSD-MAGUKs: "SAP97 is sufficient, but not individually necessary, for AMPAR trafficking to synapses." SAP97 is distinguished from other PSD-MAGUKs by its ability to directly interact with the GluA1 subunit of AMPARs. Fig. 1: "SAP97 Overexpression Enhances Glutamatergic Synaptic Transmission in Immature Neurons." Overexpression of SAP97β hippocampal slice cultures enhanced AMPAR and NMDAR EPSC amplitudes compared to neighboring, control cells (slices from P2 mice, cultured 5d prior viral infection). PPR was not affected by SAP97β expression. These data suggest, "SAP97β is highly effective at trafficking both AMPARs and NMDARs to synapses early in development, at a time when receptor density at synapses is low." Fig. 2: "Long-term in vivo SAP97β overexpression enhances synaptic transmission." SAP97β-GFP was overexpressed in utero at E16; acute hippocampal slices from P8-9 were assayed for effects on synaptic transmission. AMPAR and NMDAR currents were significantly enhanced by SAP97β overexpression, as was the AMPA/NMDA ratio. Isolated NMDAR currents were further shown to have faster decay kinetics. In contrast to Fig. 1B, neurons overexpressing SAP97β throughout development exhibited a significant decrease in PPR relative to control cells. These data are consistent with the involvement of SAP97 in trans-synaptic signaling (previously reported). "Overall, these experiments indicate that SAP97, when overexpressed in a chronic fashion in vivo throughout development rather than acutely in vitro, can greatly enhance synaptic glutamate receptor trafficking." Fig. 3. "Deleting SAP97 does not alter basal synaptic transmission in immature neurons." Western blot analysis confirms loss of SAP97 protein in hippocampal extracts from SAP97 conditional KO mice (ΔSAP97, Dlgh1-fl/fl; nestin-Cre, Fig. 3A). Acute slices made from P9 WT and ΔSAP97 mice showed no significant difference in glutamatergic transmission. Fig. 5. "Deleting SAP97 does not alter basal synaptic transmission or LTP in mature neurons." Acute hippocampal slices from P18-21 WT and ΔSAP97 mice. Fig. 4. "SAP97β overexpression does not enhance synaptic transmission in mature neurons but compensates for PSD-93/-95 double KO." Overexpression of SAP97β in hippocampal slice cultures from WT and PSD-93/-95 double KO mice. SAP97β enhanced AMPAR currents double KO but not WT neurons. NMDAR currents, which are normal in these mice, were unchanged. These data suggest "a virtually complete compensation by SAP97β for the mutant phenotype caused by the elimination of two key PSD-MAGUK proteins.". Experimental description: From "Methods" section: Generation of SAP97 Conditional KO Mice. In Dlgh1fl/fl mice, exon 4 of the Dlgh1 gene is flanked upstream and downstream by loxP sites (33). Recombination that these sites produces a truncated transcript that is not translated into a functional protein (34). Mice homozygous for this genotype were bred with nestin-Cre transgenic mice. Genotypes were confirmed by PCR as described previously (33), and depletion of SAP97 protein level was measured by Western blot analysis... Transfection and Slice Preparation. In utero electroporation of plasmids was carried out as described previously in timed-pregnant (E16) dams (16, 35). Cultured hippocampal slices were prepared from 2- to 9-day-old mice...After 5-10 days in vitro, slice cultures were injected with Semliki Forest virus to overexpress SAP97β, as described previously (7)....

Annotated activities:
1. structural constituent of postsynaptic density, enabled by Dlg1 [PMID 20133708]
   occurs in: glutamatergic synapse (part of hippocampal formation) [PMID 20133708]

Gene products: Dlg1